NEIL1 (nei endonuclease VIII-like 1 (E. coli))
Signalling relations curated in SPIKE. Organism: Homo sapiens.

Member of: DNA glycosylases (family)
Upstream: WRN activates (+) NEIL1 by physical interaction [Das 2007, PMID 17611195] [Popuri 2010, PMID 20346739]
Upstream: PCNA activates (+) NEIL1 by physical interaction [Dou 2008, PMID 18032376]
Downstream: NEIL1 activates (+) the regulation of End of the repair process by SSB by mrna stability, acting on SSB [Zharkov 2008, PMID 18259689]
Interacts with: RPA (IP) [PMID 20338831]; XRCC1 (IP) [PMID 15260972, 16713569]; PCNA [PMID 18032376]; FEN1 (IP) [PMID 18662981]; POLB [PMID 15260972]; LIG3 (IP) [PMID 15260972, 16189514]